TAR-GLUME (cpd29590) in ModelSEED biochemistry

Formed in:
- S-Adenosyl-L-methionine + TAR-GLU <=> S-Adenosyl-homocysteine + TAR-GLUME (rxn27760, EC 2.1.1.-)
Consumed in:
- H2O + TAR-GLUME <=> Methanol + TAR-GLU (rxn27989, EC 3.1.1.-)